2,3-bis(3'-hydroxybenzyl)butane-1,4-diol
Homo sapiens, Comparative Toxicogenomics Database, MeSH C029498

2,3-bis(3'-hydroxybenzyl)butane-1,4-diol results in decreased activity of protein:
- CYP19A1 (PMID 15876411)

Interactions in context:
- 2,3-bis(3'-hydroxybenzyl)butane-1,4-diol inhibits the reaction [Estradiol results in increased secretion of VEGFA protein] (PMID 17289903)

Effects on cell and tissue processes:
- 2,3-bis(3'-hydroxybenzyl)butane-1,4-diol results in increased negative regulation of cell population proliferation, in MCF-7 Cells (PMID 22037685)
- 2,3-bis(3'-hydroxybenzyl)butane-1,4-diol results in increased negative regulation of cell population proliferation, in Breast, Cell Line, Tumor (PMID 22037685)
